Thioctic Acid
Pelophylax ridibundus, Comparative Toxicogenomics Database, MeSH D008063

Interactions in context:
- Thioctic Acid inhibits the reaction [cobaltous chloride results in increased phosphorylation of HSPB1 protein] (PMID 17575032)
- Thioctic Acid inhibits the reaction [cobaltous chloride results in increased phosphorylation of MAPKAPK2 protein] (PMID 17575032)
